Relations of Homo sapiens VDAC1 in HumanCyc, through Pathway Commons
These relations were computed from reaction records, so a cited paper may support only one of the underlying steps.

VDAC1 catalyses a step that follows the step catalysed by AGXT [PMID 6783036, 23233904]; AGXT2 [PMID 20018850, 23233904]; CTH [PMID 19261609, 23233904, 23600844]; GPT [PMID 1931970, 23233904]; GPT2 [PMID 11863375, 23233904]; HOGA1 [PMID 21998747, 23233904]; KYAT1 [PMID 7883047, 23233904]; KYAT3 [PMID 23233904]; LDHD [PMID 11955284, 12127981, 23233904]; ME1 [PMID 1935931, 7757881, 8726225, 14596586, 21156174, 23233904 and 6 more]; ME2 [PMID 23233904]; ME3 [PMID 23233904]; MPST [PMID 16107337, 23233904]; NPL [PMID 8726225, 16147865, 21156174, 22692205, 23233904, 25748677 and 2 more]; PKLR [PMID 1896471, 2040271, 3126495, 8726225, 11960989, 15982340 and 8 more]; PKM [PMID 1854723, 1896471, 2040271, 3126495, 8726225, 11960989 and 9 more]; SDS [PMID 18342636, 23233904]; SLC16A1 [PMID 23233904]; SLC16A7 [PMID 9786900, 23233904]; SLC16A8 [PMID 23233904].
VDAC1 catalyses a step that precedes the step catalysed by ADCY1; ADCY10; ADCY2; ADCY3; ADCY4; ADCY5; ADCY6; ADCY7; ADCY8; ADCY9; CGAS [PMID 30007416]; CPT1A; CPT1B [PMID 9344464]; CPT1C; CPT2 [PMID 1528846]; CRAT [PMID 12526798]; CROT [PMID 10486279]; ENTPD1 [PMID 8529670, 8955160]; ENTPD3; ENTPD8; MPC1 [PMID 4822737, 8726225, 11945601, 21156174, 22628554, 22628558 and 10 more]; MPC2 [PMID 4822737, 8726225, 11945601, 21156174, 22628554, 22628558 and 10 more]; NADK [PMID 11594753]; NME1 [PMID 9924799]; NME2 [PMID 9924799].
VDAC1 catalyses a step that precedes the step catalysed by NME2P1; NME3; NME4 [PMID 9098850]; NME5; NME6; NME7; OAS1 [PMID 3753689, 15732009, 22858589]; OAS2 [PMID 3350819]; OAS3 [PMID 3350819, 9880533].
VDAC1 controls transport of the chemical (R)-carnitine; ATP(4-); O-acyl-L-carnitine; pyruvate [PMID 8726225, 21156174, 23233904, 25748677, 34359907, 35164499].